NDD1 (SGD:S000005899)
GO-CAM causal activity model. Organism: Saccharomyces cerevisiae S288C.

Annotated activities:
- NDD1 acts in positive regulation of transcription by RNA polymerase II (part of G2/M transition of mitotic cell cycle) [PMID 10207056]
- NDD1 has transcription coactivator activity [PMID 10207056]
Other statements:
- NDD1 (located in nucleus) [PMID 10207056]